Enzyme: 4-oxoproline reductase
EC 1.1.1.104
Class: Oxidoreductases > Acting on the CH-OH group of donors > With NAD+ or NADP+ as acceptor
Systematic name: cis-4-hydroxy-L-proline:NAD+ oxidoreductase (4-oxo-L-proline forming)
Also called: cis-hydroxy-L-proline oxidase

[Reaction]
- cis-4-hydroxy-L-proline + NAD+ = 4-oxo-L-proline + NADH + H+

[Reactions in KEGG]
- cis-4-Hydroxy-L-proline + NAD+ <=> 4-Oxoproline + NADH + H+ (R07146)

[Substrates]
- cis-4-hydroxy-L-proline; NAD+

[Products]
- 4-oxo-L-proline; NADH; H+

[Comment]
- The enzyme, isolated from animals, is specific for 4-oxo-L-proline and cis-4-hydroxy-L-proline. It has no activity with trans-4-hydroxy-L-proline.

[Orthologs]
- 4-oxoproline reductase (BDH2, K25939): human BDH2

[History]
- EC 1.1.1.104 created 1972, modified 2022

[References]
- SMITH TE and MITOMA C. Partial purification and some properties of 4-ketoproline reductase. J Biol Chem 237:1177-80 (1962) PMID:13914427
- Kwiatkowski S et al. Recharacterization of the mammalian cytosolic type 2 (R)-beta-hydroxybutyrate dehydrogenase as 4-oxo-l-proline reductase (EC 1.1.1.104). J Biol Chem 298:101708 (2022) PMID:35150746
